ZNF570 (Homo sapiens): relations recorded in Comparative Toxicogenomics Database
This database curates links between chemicals and genes. Its gene-to-gene pairs are inferred by rule, often only because both genes are linked to the same chemical, so the cited papers may not show a direct effect.

ZNF570 has its expression controlled by NOG [PMID 27188386].
ZNF570 is affected by all-trans-retinoic acid [PMID 33167477]; benzo[a]pyrene [PMID 27901495]; cisplatin [PMID 27392435]; cyclosporin A [PMID 25562108]; dorsomorphin [PMID 27188386]; doxorubicin [PMID 29803840]; fonofos [PMID 22847954]; parathion [PMID 22847954]; phenylmercury acetate [PMID 26272509, 27188386]; sodium arsenite [PMID 34032870]; terbufos [PMID 22847954]; urethane [PMID 28818685].